hypothetical protein (PA1062)

Organism: Pseudomonas aeruginosa PAO1
Location: Cytoplasmic
Specific function: N-acetyltransferase activity

Gene Ontology
Function: N-acetyltransferase activity